2-Octaprenyl-6-methoxy-1,4-benzoquinone (cpd03447) in ModelSEED biochemistry

formula C47H70O3, charge 0, mass 682.0; SMILES COC1=CC(=O)C=C(C/C=C(\C)CC/C=C(\C)CC/C=C(\C)CC/C=C(\C)CC/C=C(\C)CC/C=C(\C)CC/C=C(\C)CCC=C(C)C)C1=O; InChIKey AFTBILPWMUSGIN-MYCGWMCTSA-N

Synonyms: 2-methoxy-6-[(2E,6E,10E,14E,18E,22E,26E)-3,7,11,15,19,23,27,31-octamethyldotriaconta-2,6,10,14,18,22,26,30-octaen-1-yl]-1,4-benzoquinone; 2-methoxy-6-[(2E,6E,10E,14E,18E,22E,26E)-3,7,11,15,19,23,27,31-octamethyldotriaconta-2,6,10,14,18,22,26,30-octaen-1-yl]cyclohexa-2,5-diene-1,4-dione; 6-methoxy-2-all-trans-octaprenyl-1,4-benzoquinone

KEGG C05813; MetaCyc CPD-15152; ChEBI 28423; BiGG 2ombz, 2ombzl

Formed in:
- NADPH + O2 + 2-Octaprenyl-6-methoxyphenol => H2O + NADP + H+ + 2-Octaprenyl-6-methoxy-1,4-benzoquinone (rxn03396, EC 1.14.13.-)
- O2 + 2-Octaprenyl-6-methoxyphenol => H2O + 2-Octaprenyl-6-methoxy-1,4-benzoquinone (rxn12224)
- NADPH + O2 + 2-Octaprenyl-6-methoxyphenol => H2O + NADP + ADP + 2-Octaprenyl-6-methoxy-1,4-benzoquinone (rxn31692, EC 1.14.13.-)
Consumed in:
- S-Adenosyl-L-methionine + 2-Octaprenyl-6-methoxy-1,4-benzoquinone <=> S-Adenosyl-homocysteine + H+ + 2-Octaprenyl-3-methyl-6-methoxy-1,4-benzoquinone (rxn03397, EC 2.1.1.201)